Reaction: water (CHEBI:15377) + carbon dioxide (CHEBI:16526) => hydrogencarbonate (CHEBI:17544) + hydron (CHEBI:15378)

Catalytic residues:
- Cys42 (Cys42 in PDB 1i6p chain A, CATH 3.40.1050.10): metal ligand
- Cys101 (Cys101 in PDB 1i6p chain A, CATH 3.40.1050.10): metal ligand
- His98 (His98 in PDB 1i6p chain A, CATH 3.40.1050.10): metal ligand
- Asp44 (Asp44 in PDB 1i6p chain A, CATH 3.40.1050.10): metal ligand, proton acceptor
- Arg46 (Arg46 in PDB 1i6p chain A, CATH 3.40.1050.10): electrostatic stabiliser, increase basicity

Mechanism proposal 1 (rating 3 of 3): After association of carbon dioxide with the binding site, Asp 44 (activated by binding with zinc and electrostatic interaction with Arg 46) acts as a base to abstract a proton from the water molecule. This yields a nucleophilic hydroxide that binds the zinc which further activates it for nucleophilic attack of the carbon dioxide to generate zinc-bound bicarbonate. Loss of the proton is catalysed by Asp 44 again acting as a base to transfer the proton to the solvent, and the product leaves the active site.
Step 1. Asp44, activated by electrostatic interactions with zinc and Arg46, acts as a base to abstract a proton from the water. This generates a hydroxide ion which can bind to the zinc.
Step 2. The hydroxide is now activated for nucleophilic attack on the carbon dioxide.
Step 3. Deprotonation is catalyzed by Asp 44 transferring the proton to the solvent, allowing the product to leave the active site.
Chemical components: bimolecular nucleophilic addition, overall product formed, coordination, overall reactant used, decoordination from a metal ion, proton transfer
References: (PMID:11316870); (PMID:10681531); (PMID:12107142); (PMID:24146374)

The enzyme is carbonate dehydratase (beta class) (EC 4.2.1.1), M-CSA entry 517. Reference protein: can (P61517) of Escherichia coli (strain K12).
Beta-carbonic anhydrases are found in a variety of higher plants, simple eukaryotes, eubacteria and archaea. they catalyse the interconversion of carbon dioxide and bicarbonate. These are zinc-containing metalloenzymes.
